1-(2-cyano-3,12-dioxooleana-1,9-dien-28-oyl) imidazole
Rattus norvegicus, Comparative Toxicogenomics Database, MeSH C472829

1-(2-cyano-3,12-dioxooleana-1,9-dien-28-oyl) imidazole results in increased expression of mRNA:
- Abcc3, Abcc4, Akap5, Akr1b15, Aldh1a7, Ampd3, Bach1, Bcat2, Bex1, Ca2, Ccdc158, Cdk6, Cimap2, Clcf1, Coro6, Creg1, Cryl1, Csmd1, Disp1, Dus4l, Egln3, Eid3, Entpd5, Epb41, Epha3, G6pd, Gch1, Gclc, Gclm, Gjb2, Gnat1, Gpatch4, Gpx2, Grhl1, Gsta3, Gtf2h1, Hmgcr, Hmox1, Hpdl, Htatip2, Ier3, Il17rb, Maff, Mafg, Myc, Ncf2, Nle1, Nol8, Nop56, Nop58, Nqo1, Nrg1, Ntrk1, NUDT10, Nudt11, Pip4p2, Pir, Pla2g12a, Pla2g7, Plk3, Polr1e, Polr1g, Polr3g, Ppan, Ppm1j, Pprc1, Prss22, Ptgr1, Rassf6, Ropn1, Rpp38, Rrs1, Samd4a, Slc15a1, Slc1a4, Slc25a37, Slc35e3, Slc7a1, Slc7a11, Snx10, Spsb1, Srxn1, Ssmem1, Tex21, Tex36, Tfap4, Tmem86a, Tmprss2, Tnrc6a, Trib3, Trim16, Trmt61a, Tubb3, Txnrd1, Uchl1, Ugdh, Wdr43, Ydjc, Zdhhc7, Zfand2a, Zfp418, Zfp593 (PMID 27071940)

Interactions in context:
- NFE2L2 gene mutant form inhibits the reaction [1-(2-cyano-3,12-dioxooleana-1,9-dien-28-oyl) imidazole results in increased expression of ABCC3 mRNA] (PMID 27071940)
- NFE2L2 gene mutant form inhibits the reaction [1-(2-cyano-3,12-dioxooleana-1,9-dien-28-oyl) imidazole results in increased expression of ABCC4 mRNA] (PMID 27071940)
- NFE2L2 gene mutant form inhibits the reaction [1-(2-cyano-3,12-dioxooleana-1,9-dien-28-oyl) imidazole results in increased expression of AKAP5 mRNA] (PMID 27071940)
- NFE2L2 gene mutant form inhibits the reaction [1-(2-cyano-3,12-dioxooleana-1,9-dien-28-oyl) imidazole results in increased expression of AKR1B8 mRNA] (PMID 27071940)
- NFE2L2 gene mutant form inhibits the reaction [1-(2-cyano-3,12-dioxooleana-1,9-dien-28-oyl) imidazole results in increased expression of ALDH1A7 mRNA] (PMID 27071940)
- NFE2L2 gene mutant form inhibits the reaction [1-(2-cyano-3,12-dioxooleana-1,9-dien-28-oyl) imidazole results in increased expression of AMPD3 mRNA] (PMID 27071940)
- NFE2L2 gene mutant form inhibits the reaction [1-(2-cyano-3,12-dioxooleana-1,9-dien-28-oyl) imidazole results in increased expression of BACH1 mRNA] (PMID 27071940)
- NFE2L2 gene mutant form inhibits the reaction [1-(2-cyano-3,12-dioxooleana-1,9-dien-28-oyl) imidazole results in increased expression of BCAT2 mRNA] (PMID 27071940)
- NFE2L2 gene mutant form inhibits the reaction [1-(2-cyano-3,12-dioxooleana-1,9-dien-28-oyl) imidazole results in increased expression of BEX1 mRNA] (PMID 27071940)
- NFE2L2 gene mutant form inhibits the reaction [1-(2-cyano-3,12-dioxooleana-1,9-dien-28-oyl) imidazole results in increased expression of CAR2 mRNA] (PMID 27071940)
- NFE2L2 gene mutant form inhibits the reaction [1-(2-cyano-3,12-dioxooleana-1,9-dien-28-oyl) imidazole results in increased expression of CCDC158 mRNA] (PMID 27071940)
- NFE2L2 gene mutant form inhibits the reaction [1-(2-cyano-3,12-dioxooleana-1,9-dien-28-oyl) imidazole results in increased expression of CDK6 mRNA] (PMID 27071940)
- NFE2L2 gene mutant form inhibits the reaction [1-(2-cyano-3,12-dioxooleana-1,9-dien-28-oyl) imidazole results in increased expression of CIMAP2 mRNA] (PMID 27071940)
- NFE2L2 gene mutant form inhibits the reaction [1-(2-cyano-3,12-dioxooleana-1,9-dien-28-oyl) imidazole results in increased expression of CLCF1 mRNA] (PMID 27071940)
- NFE2L2 gene mutant form inhibits the reaction [1-(2-cyano-3,12-dioxooleana-1,9-dien-28-oyl) imidazole results in increased expression of CORO6 mRNA] (PMID 27071940)
- NFE2L2 gene mutant form inhibits the reaction [1-(2-cyano-3,12-dioxooleana-1,9-dien-28-oyl) imidazole results in increased expression of CREG1 mRNA] (PMID 27071940)
- NFE2L2 gene mutant form inhibits the reaction [1-(2-cyano-3,12-dioxooleana-1,9-dien-28-oyl) imidazole results in increased expression of CRYL1 mRNA] (PMID 27071940)
- NFE2L2 gene mutant form inhibits the reaction [1-(2-cyano-3,12-dioxooleana-1,9-dien-28-oyl) imidazole results in increased expression of CSMD1 mRNA] (PMID 27071940)
- NFE2L2 gene mutant form inhibits the reaction [1-(2-cyano-3,12-dioxooleana-1,9-dien-28-oyl) imidazole results in increased expression of DISP1 mRNA] (PMID 27071940)
- NFE2L2 gene mutant form inhibits the reaction [1-(2-cyano-3,12-dioxooleana-1,9-dien-28-oyl) imidazole results in increased expression of DUS4L mRNA] (PMID 27071940)
- NFE2L2 gene mutant form inhibits the reaction [1-(2-cyano-3,12-dioxooleana-1,9-dien-28-oyl) imidazole results in increased expression of EGLN3 mRNA] (PMID 27071940)
- NFE2L2 gene mutant form inhibits the reaction [1-(2-cyano-3,12-dioxooleana-1,9-dien-28-oyl) imidazole results in increased expression of EID3 mRNA] (PMID 27071940)
- NFE2L2 gene mutant form inhibits the reaction [1-(2-cyano-3,12-dioxooleana-1,9-dien-28-oyl) imidazole results in increased expression of ENTPD5 mRNA] (PMID 27071940)
- NFE2L2 gene mutant form inhibits the reaction [1-(2-cyano-3,12-dioxooleana-1,9-dien-28-oyl) imidazole results in increased expression of EPB41 mRNA] (PMID 27071940)
- NFE2L2 gene mutant form inhibits the reaction [1-(2-cyano-3,12-dioxooleana-1,9-dien-28-oyl) imidazole results in increased expression of EPHA3 mRNA] (PMID 27071940)
- NFE2L2 gene mutant form inhibits the reaction [1-(2-cyano-3,12-dioxooleana-1,9-dien-28-oyl) imidazole results in increased expression of G6PDX mRNA] (PMID 27071940)
- NFE2L2 gene mutant form inhibits the reaction [1-(2-cyano-3,12-dioxooleana-1,9-dien-28-oyl) imidazole results in increased expression of GCH1 mRNA] (PMID 27071940)
- NFE2L2 gene mutant form inhibits the reaction [1-(2-cyano-3,12-dioxooleana-1,9-dien-28-oyl) imidazole results in increased expression of GCLC mRNA] (PMID 27071940)
- NFE2L2 gene mutant form inhibits the reaction [1-(2-cyano-3,12-dioxooleana-1,9-dien-28-oyl) imidazole results in increased expression of GCLM mRNA] (PMID 27071940)
- NFE2L2 gene mutant form inhibits the reaction [1-(2-cyano-3,12-dioxooleana-1,9-dien-28-oyl) imidazole results in increased expression of GJB2 mRNA] (PMID 27071940)
- NFE2L2 gene mutant form inhibits the reaction [1-(2-cyano-3,12-dioxooleana-1,9-dien-28-oyl) imidazole results in increased expression of GNAT1 mRNA] (PMID 27071940)
- NFE2L2 gene mutant form inhibits the reaction [1-(2-cyano-3,12-dioxooleana-1,9-dien-28-oyl) imidazole results in increased expression of GPATCH4 mRNA] (PMID 27071940)
- NFE2L2 gene mutant form inhibits the reaction [1-(2-cyano-3,12-dioxooleana-1,9-dien-28-oyl) imidazole results in increased expression of GPX2 mRNA] (PMID 27071940)
- NFE2L2 gene mutant form inhibits the reaction [1-(2-cyano-3,12-dioxooleana-1,9-dien-28-oyl) imidazole results in increased expression of GRHL1 mRNA] (PMID 27071940)
- NFE2L2 gene mutant form inhibits the reaction [1-(2-cyano-3,12-dioxooleana-1,9-dien-28-oyl) imidazole results in increased expression of GSTA3 mRNA] (PMID 27071940)
- NFE2L2 gene mutant form inhibits the reaction [1-(2-cyano-3,12-dioxooleana-1,9-dien-28-oyl) imidazole results in increased expression of GTF2H1 mRNA] (PMID 27071940)
- NFE2L2 gene mutant form inhibits the reaction [1-(2-cyano-3,12-dioxooleana-1,9-dien-28-oyl) imidazole results in increased expression of HMGCR mRNA] (PMID 27071940)
- NFE2L2 gene mutant form inhibits the reaction [1-(2-cyano-3,12-dioxooleana-1,9-dien-28-oyl) imidazole results in increased expression of HMOX1 mRNA] (PMID 27071940)
- NFE2L2 gene mutant form inhibits the reaction [1-(2-cyano-3,12-dioxooleana-1,9-dien-28-oyl) imidazole results in increased expression of HPDL mRNA] (PMID 27071940)
- NFE2L2 gene mutant form inhibits the reaction [1-(2-cyano-3,12-dioxooleana-1,9-dien-28-oyl) imidazole results in increased expression of HTATIP2 mRNA] (PMID 27071940)
- NFE2L2 gene mutant form inhibits the reaction [1-(2-cyano-3,12-dioxooleana-1,9-dien-28-oyl) imidazole results in increased expression of IER3 mRNA] (PMID 27071940)
- NFE2L2 gene mutant form inhibits the reaction [1-(2-cyano-3,12-dioxooleana-1,9-dien-28-oyl) imidazole results in increased expression of IL17RB mRNA] (PMID 27071940)
- NFE2L2 gene mutant form inhibits the reaction [1-(2-cyano-3,12-dioxooleana-1,9-dien-28-oyl) imidazole results in increased expression of MAFF mRNA] (PMID 27071940)
- NFE2L2 gene mutant form inhibits the reaction [1-(2-cyano-3,12-dioxooleana-1,9-dien-28-oyl) imidazole results in increased expression of MAFG mRNA] (PMID 27071940)
- NFE2L2 gene mutant form inhibits the reaction [1-(2-cyano-3,12-dioxooleana-1,9-dien-28-oyl) imidazole results in increased expression of MYC mRNA] (PMID 27071940)
- NFE2L2 gene mutant form inhibits the reaction [1-(2-cyano-3,12-dioxooleana-1,9-dien-28-oyl) imidazole results in increased expression of NCF2 mRNA] (PMID 27071940)
- NFE2L2 gene mutant form inhibits the reaction [1-(2-cyano-3,12-dioxooleana-1,9-dien-28-oyl) imidazole results in increased expression of NLE1 mRNA] (PMID 27071940)
- NFE2L2 gene mutant form inhibits the reaction [1-(2-cyano-3,12-dioxooleana-1,9-dien-28-oyl) imidazole results in increased expression of NOL8 mRNA] (PMID 27071940)
- NFE2L2 gene mutant form inhibits the reaction [1-(2-cyano-3,12-dioxooleana-1,9-dien-28-oyl) imidazole results in increased expression of NOP56 mRNA] (PMID 27071940)
- NFE2L2 gene mutant form inhibits the reaction [1-(2-cyano-3,12-dioxooleana-1,9-dien-28-oyl) imidazole results in increased expression of NOP58 mRNA] (PMID 27071940)
- NFE2L2 gene mutant form inhibits the reaction [1-(2-cyano-3,12-dioxooleana-1,9-dien-28-oyl) imidazole results in increased expression of NQO1 mRNA] (PMID 27071940)
- NFE2L2 gene mutant form inhibits the reaction [1-(2-cyano-3,12-dioxooleana-1,9-dien-28-oyl) imidazole results in increased expression of NRG1 mRNA] (PMID 27071940)
- NFE2L2 gene mutant form inhibits the reaction [1-(2-cyano-3,12-dioxooleana-1,9-dien-28-oyl) imidazole results in increased expression of NTRK1 mRNA] (PMID 27071940)
- NFE2L2 gene mutant form inhibits the reaction [1-(2-cyano-3,12-dioxooleana-1,9-dien-28-oyl) imidazole results in increased expression of NUDT10 mRNA] (PMID 27071940)
- NFE2L2 gene mutant form inhibits the reaction [1-(2-cyano-3,12-dioxooleana-1,9-dien-28-oyl) imidazole results in increased expression of NUDT11 mRNA] (PMID 27071940)
- NFE2L2 gene mutant form inhibits the reaction [1-(2-cyano-3,12-dioxooleana-1,9-dien-28-oyl) imidazole results in increased expression of PIP4P2 mRNA] (PMID 27071940)
- NFE2L2 gene mutant form inhibits the reaction [1-(2-cyano-3,12-dioxooleana-1,9-dien-28-oyl) imidazole results in increased expression of PIR mRNA] (PMID 27071940)
- NFE2L2 gene mutant form inhibits the reaction [1-(2-cyano-3,12-dioxooleana-1,9-dien-28-oyl) imidazole results in increased expression of PLA2G12A mRNA] (PMID 27071940)
- NFE2L2 gene mutant form inhibits the reaction [1-(2-cyano-3,12-dioxooleana-1,9-dien-28-oyl) imidazole results in increased expression of PLA2G7 mRNA] (PMID 27071940)
- NFE2L2 gene mutant form inhibits the reaction [1-(2-cyano-3,12-dioxooleana-1,9-dien-28-oyl) imidazole results in increased expression of PLK3 mRNA] (PMID 27071940)
- NFE2L2 gene mutant form inhibits the reaction [1-(2-cyano-3,12-dioxooleana-1,9-dien-28-oyl) imidazole results in increased expression of POLR1E mRNA] (PMID 27071940)
- NFE2L2 gene mutant form inhibits the reaction [1-(2-cyano-3,12-dioxooleana-1,9-dien-28-oyl) imidazole results in increased expression of POLR1G mRNA] (PMID 27071940)
- NFE2L2 gene mutant form inhibits the reaction [1-(2-cyano-3,12-dioxooleana-1,9-dien-28-oyl) imidazole results in increased expression of POLR3G mRNA] (PMID 27071940)
- NFE2L2 gene mutant form inhibits the reaction [1-(2-cyano-3,12-dioxooleana-1,9-dien-28-oyl) imidazole results in increased expression of PPAN mRNA] (PMID 27071940)
- NFE2L2 gene mutant form inhibits the reaction [1-(2-cyano-3,12-dioxooleana-1,9-dien-28-oyl) imidazole results in increased expression of PPM1J mRNA] (PMID 27071940)
- NFE2L2 gene mutant form inhibits the reaction [1-(2-cyano-3,12-dioxooleana-1,9-dien-28-oyl) imidazole results in increased expression of PPRC1 mRNA] (PMID 27071940)
- NFE2L2 gene mutant form inhibits the reaction [1-(2-cyano-3,12-dioxooleana-1,9-dien-28-oyl) imidazole results in increased expression of PRSS22 mRNA] (PMID 27071940)
- NFE2L2 gene mutant form inhibits the reaction [1-(2-cyano-3,12-dioxooleana-1,9-dien-28-oyl) imidazole results in increased expression of PTGR1 mRNA] (PMID 27071940)
- NFE2L2 gene mutant form inhibits the reaction [1-(2-cyano-3,12-dioxooleana-1,9-dien-28-oyl) imidazole results in increased expression of RASSF6 mRNA] (PMID 27071940)
- NFE2L2 gene mutant form inhibits the reaction [1-(2-cyano-3,12-dioxooleana-1,9-dien-28-oyl) imidazole results in increased expression of ROPN1 mRNA] (PMID 27071940)
- NFE2L2 gene mutant form inhibits the reaction [1-(2-cyano-3,12-dioxooleana-1,9-dien-28-oyl) imidazole results in increased expression of RPP38 mRNA] (PMID 27071940)
- NFE2L2 gene mutant form inhibits the reaction [1-(2-cyano-3,12-dioxooleana-1,9-dien-28-oyl) imidazole results in increased expression of RRS1 mRNA] (PMID 27071940)
- NFE2L2 gene mutant form inhibits the reaction [1-(2-cyano-3,12-dioxooleana-1,9-dien-28-oyl) imidazole results in increased expression of SAMD4 mRNA] (PMID 27071940)
- NFE2L2 gene mutant form inhibits the reaction [1-(2-cyano-3,12-dioxooleana-1,9-dien-28-oyl) imidazole results in increased expression of SLC15A1 mRNA] (PMID 27071940)
- NFE2L2 gene mutant form inhibits the reaction [1-(2-cyano-3,12-dioxooleana-1,9-dien-28-oyl) imidazole results in increased expression of SLC1A4 mRNA] (PMID 27071940)
- NFE2L2 gene mutant form inhibits the reaction [1-(2-cyano-3,12-dioxooleana-1,9-dien-28-oyl) imidazole results in increased expression of SLC25A37 mRNA] (PMID 27071940)
- NFE2L2 gene mutant form inhibits the reaction [1-(2-cyano-3,12-dioxooleana-1,9-dien-28-oyl) imidazole results in increased expression of SLC35E3 mRNA] (PMID 27071940)
- NFE2L2 gene mutant form inhibits the reaction [1-(2-cyano-3,12-dioxooleana-1,9-dien-28-oyl) imidazole results in increased expression of SLC7A11 mRNA] (PMID 27071940)
- NFE2L2 gene mutant form inhibits the reaction [1-(2-cyano-3,12-dioxooleana-1,9-dien-28-oyl) imidazole results in increased expression of SLC7A1 mRNA] (PMID 27071940)
- NFE2L2 gene mutant form inhibits the reaction [1-(2-cyano-3,12-dioxooleana-1,9-dien-28-oyl) imidazole results in increased expression of SNX10 mRNA] (PMID 27071940)
- NFE2L2 gene mutant form inhibits the reaction [1-(2-cyano-3,12-dioxooleana-1,9-dien-28-oyl) imidazole results in increased expression of SPSB1 mRNA] (PMID 27071940)
- NFE2L2 gene mutant form inhibits the reaction [1-(2-cyano-3,12-dioxooleana-1,9-dien-28-oyl) imidazole results in increased expression of SRXN1 mRNA] (PMID 27071940)
- NFE2L2 gene mutant form inhibits the reaction [1-(2-cyano-3,12-dioxooleana-1,9-dien-28-oyl) imidazole results in increased expression of SSMEM1 mRNA] (PMID 27071940)
- NFE2L2 gene mutant form inhibits the reaction [1-(2-cyano-3,12-dioxooleana-1,9-dien-28-oyl) imidazole results in increased expression of TEX21 mRNA] (PMID 27071940)
- NFE2L2 gene mutant form inhibits the reaction [1-(2-cyano-3,12-dioxooleana-1,9-dien-28-oyl) imidazole results in increased expression of TEX36 mRNA] (PMID 27071940)
- NFE2L2 gene mutant form inhibits the reaction [1-(2-cyano-3,12-dioxooleana-1,9-dien-28-oyl) imidazole results in increased expression of TFAP4 mRNA] (PMID 27071940)
- NFE2L2 gene mutant form inhibits the reaction [1-(2-cyano-3,12-dioxooleana-1,9-dien-28-oyl) imidazole results in increased expression of TMEM86A mRNA] (PMID 27071940)
- NFE2L2 gene mutant form inhibits the reaction [1-(2-cyano-3,12-dioxooleana-1,9-dien-28-oyl) imidazole results in increased expression of TMPRSS2 mRNA] (PMID 27071940)
- NFE2L2 gene mutant form inhibits the reaction [1-(2-cyano-3,12-dioxooleana-1,9-dien-28-oyl) imidazole results in increased expression of TNRC6A mRNA] (PMID 27071940)
- NFE2L2 gene mutant form inhibits the reaction [1-(2-cyano-3,12-dioxooleana-1,9-dien-28-oyl) imidazole results in increased expression of TRIB3 mRNA] (PMID 27071940)
- NFE2L2 gene mutant form inhibits the reaction [1-(2-cyano-3,12-dioxooleana-1,9-dien-28-oyl) imidazole results in increased expression of TRIM16 mRNA] (PMID 27071940)
- NFE2L2 gene mutant form inhibits the reaction [1-(2-cyano-3,12-dioxooleana-1,9-dien-28-oyl) imidazole results in increased expression of TRMT61A mRNA] (PMID 27071940)
- NFE2L2 gene mutant form inhibits the reaction [1-(2-cyano-3,12-dioxooleana-1,9-dien-28-oyl) imidazole results in increased expression of TUBB3 mRNA] (PMID 27071940)
- NFE2L2 gene mutant form inhibits the reaction [1-(2-cyano-3,12-dioxooleana-1,9-dien-28-oyl) imidazole results in increased expression of TXNRD1 mRNA] (PMID 27071940)
- NFE2L2 gene mutant form inhibits the reaction [1-(2-cyano-3,12-dioxooleana-1,9-dien-28-oyl) imidazole results in increased expression of UCHL1 mRNA] (PMID 27071940)
- NFE2L2 gene mutant form inhibits the reaction [1-(2-cyano-3,12-dioxooleana-1,9-dien-28-oyl) imidazole results in increased expression of UGDH mRNA] (PMID 27071940)
- NFE2L2 gene mutant form inhibits the reaction [1-(2-cyano-3,12-dioxooleana-1,9-dien-28-oyl) imidazole results in increased expression of WDR43 mRNA] (PMID 27071940)
- NFE2L2 gene mutant form inhibits the reaction [1-(2-cyano-3,12-dioxooleana-1,9-dien-28-oyl) imidazole results in increased expression of YDJC mRNA] (PMID 27071940)
- NFE2L2 gene mutant form inhibits the reaction [1-(2-cyano-3,12-dioxooleana-1,9-dien-28-oyl) imidazole results in increased expression of ZDHHC7 mRNA] (PMID 27071940)
- NFE2L2 gene mutant form inhibits the reaction [1-(2-cyano-3,12-dioxooleana-1,9-dien-28-oyl) imidazole results in increased expression of ZFAND2A mRNA] (PMID 27071940)
- NFE2L2 gene mutant form inhibits the reaction [1-(2-cyano-3,12-dioxooleana-1,9-dien-28-oyl) imidazole results in increased expression of ZFP418 mRNA] (PMID 27071940)
- NFE2L2 gene mutant form inhibits the reaction [1-(2-cyano-3,12-dioxooleana-1,9-dien-28-oyl) imidazole results in increased expression of ZFP593 mRNA] (PMID 27071940)
